enabled by CPX-571 Scer
GO-CAM causal activity model. Organism: Saccharomyces cerevisiae S288C.

Other statements:
- CPX-571 (located in cytoplasm) [sequence similarity: PMID 10625697]
- CPX-571 (located in nucleus) [sequence similarity: PMID 10625697]

Gene products: CPX-571